BTN1A1: pathway-derived functional interactions
Reactome functional interaction network. Organism: Homo sapiens.

- BTN1A1 is functionally linked, without direction, to [same complex, shared input] PPL, XDH.